MNXR117956: RXN-13228.c

Reaction: S-adenosyl-L-homocysteine (MNXM1102167) + N-terminal N,N-dimethyl-L-prolyl-L-prolyl-L-lysyl residue (MNXM97452) = S-adenosyl-L-methionine (MNXM1363767) + N-terminal N-methyl-L-prolyl-L-prolyl-L-lysine residue (MNXM97453)
Not balanced or not checked.
Compounds:
- S-adenosyl-L-homocysteine (MNXM1102167; chebi:57856), C14H20N6O5S, charge 0, SMILES NC1=NC=NC2=C1N=CN2[C@@H]1O[C@H](CSCC[C@H]([NH3+])C(=O)[O-])[C@@H](O)[C@H]1O
- N-terminal N,N-dimethyl-L-prolyl-L-prolyl-L-lysyl residue (MNXM97452; chebi:138318), C18H33N4O3*, charge 2, SMILES [*]C(=O)[C@H](CCCC[NH3+])NC(=O)[C@@H]1CCCN1C(=O)[C@@H]1CCC[N+]1(C)C
- S-adenosyl-L-methionine (MNXM1363767; chebi:59789), C15H23N6O5S, charge 1, SMILES C[S+](CC[C@H]([NH3+])C(=O)[O-])C[C@H]1O[C@@H](N2C=NC3=C2N=CN=C3N)[C@H](O)[C@@H]1O
- N-terminal N-methyl-L-prolyl-L-prolyl-L-lysine residue (MNXM97453; chebi:138060), C17H31N4O3*, charge 2, SMILES [*]C(=O)[C@H](CCCC[NH3+])NC(=O)[C@@H]1CCCN1C(=O)[C@@H]1CCC[NH+]1C
EC numbers: 2.1.1.-

The same reaction in each source database:
- MetaCyc RXN-13228: S-adenosyl-L-methionine + an N terminal N-methyl-PPK-[protein] => S-adenosyl-L-homocysteine + an N terminal N,N-dimethyl-PPK-[protein] + H+
- ModelSEED rxn23484 (RXN-13228.c): S-Adenosyl-L-methionine + N-methyl-terminal-PPK = S-Adenosyl-homocysteine + H+ + NN-dimethyl-terminal-PPK
